SNX1: innate immunity interactions
Curated in InnateDB. Organism: Homo sapiens.

- CHRM5 interacts with SNX1 (physical association). pull down, PMID 15452121
- OXTR interacts with SNX1 (physical association). pull down, PMID 15452121
- SNX1 interacts with ADRB2 (physical association). pull down, PMID 15452121
- SNX1 interacts with AVPR2 (physical association). pull down, PMID 15452121
- SNX1 interacts with CHRM1 (physical association). pull down, PMID 15452121
- SNX1 interacts with CHRM4 (physical association). pull down, PMID 15452121
- SNX1 interacts with Oprd1 (physical association). pull down, PMID 15452121
- SNX1 interacts with Stat3 (physical association). pull down, epithelial cell, embryonic kidney cell line, PMID 24013128
- SNX1 interacts with TAC1 (physical association). pull down, PMID 15452121
- SNX1 interacts with TAC3 (physical association). pull down, PMID 15452121
- SNX1 interacts with TACR1 (physical association). pull down, PMID 15452121
- SNX1 interacts with TACR2 (physical association). pull down, PMID 15452121
- SNX1 interacts with TACR3 (physical association). pull down, PMID 15452121
- ZNF397 interacts with SNX1 (physical association). anti tag coimmunoprecipitation, epithelial cell, embryonic kidney cell line, PMID 26186194